Organism: Staphylococcus aureus subsp. aureus USA300_TCH1516
Source: Abasy Atlas

Targets (17):
- USA300HOU_2667, intercellular adhesion protein D
- USA300HOU_2666, N-glycosyltransferase PgaC
- Sauraur_010100007673, aconitate hydratase
- cidA (USA300HOU_2533), hypothetical protein
- USA300HOU_1682, methylcitrate synthase
- USA300HOU_2531, pyruvate oxidase
- USA300HOU_2669, intercellular adhesion protein C
- USA300HOU_1283, aconitate hydratase
- Sauraur_010100002585, pyruvate oxidase
- USA300HOU_2532, hypothetical protein
- Sauraur_010100004697, citrate (Si)-synthase
- Sauraur_010100002580, hypothetical membrane protein
- Sauraur_010100014782, intercellular adhesion protein C
- Sauraur_010100014802, N-glycosyltransferase PgaC
- USA300HOU_2668, intercellular adhesion protein B
- Sauraur_010100014797, intercellular adhesion protein D
- Sauraur_010100002575, hypothetical membrane protein

Regulon: USA300HOU_1725 regulon
